Reaction: 1-piperideine + an aminated amino group donor + H2O = a deaminated amine donor + cadaverine
Not balanced or not checked.
Compounds:
- 1-piperideine (MNXM1438; chebi:144897), C5H10N, charge 1, SMILES C1=[NH+]CCCC1
- an aminated amino group donor (MNXM4466; metacycM:Aminated-Amine-Donors), H6N*, charge 1, SMILES [H][*]([H])([H])[N+]([H])([H])[H]
- H2O (WATER; mnx:WATER), H2O, charge 0, SMILES [H]O[H]
- a deaminated amine donor (named as in the source reaction)
- cadaverine (MNXM943; chebi:58384), C5H16N2, charge 2, SMILES [NH3+]CCCCC[NH3+]

The same reaction in each source database:
- ModelSEED: Cadaverine + Deaminated-Amine-Donors = H2O + Piperideine + Aminated-Amine-Donors

Names: RXN-10853.c
EC numbers: 2.6.1.-
Source identifiers: ModelSEED rxn21158
MetaNetX MNXR175850
